MNXR206821: reaction in the MetaNetX namespace

Reaction: CMP (MNXM1103302) + keratan sulfate II biosynthesis, precursor 1 (MNXM1560637) = CMP-N-acetyl-beta-neuraminate (MNXM1103953) + Core 2 (MNXM1563934)
Not balanced or not checked.
Compounds:
- CMP (MNXM1103302; chebi:60377), C9H12N3O8P, charge -2, SMILES NC1=NC(=O)N([C@@H]2O[C@H](COP(=O)([O-])[O-])[C@@H](O)[C@H]2O)C=C1
- keratan sulfate II biosynthesis, precursor 1 (MNXM1560637; vmhM:ksii_core2_pre1), C36H57N4O26, charge -3, SMILES CC([O-])=N[C@@H]1[C@H](OC2[C@@H](CO)O[C@H](OC3[C@@H](CO)OC(OC[C@H](N)C(=O)O)[C@H](N=C(C)[O-])[C@H]3O)[C@H](O)[C@H]2O)O[C@@H](CO)[C@H](O[C@]2(C(=O)O)C[C@H](O)[C@@H](N=C(C)[O-])[C@H]([C@H](O)[C@H](O)CO)O2)[C@H]1O
- CMP-N-acetyl-beta-neuraminate (MNXM1103953; chebi:57812), C20H29N4O16P, charge -2, SMILES CC(=O)N[C@H]1[C@H]([C@H](O)[C@H](O)CO)O[C@](OP(=O)([O-])OC[C@H]2O[C@@H](N3C=CC(N)=NC3=O)[C@H](O)[C@@H]2O)(C(=O)[O-])C[C@@H]1O
- Core 2 (MNXM1563934; vmhM:core2), C22H37N2O15*, charge 0, SMILES [*]C1O[C@H](CO[C@@H]2O[C@H](CO)[C@@H](O)[C@H](O)[C@H]2NC(C)=O)[C@H](O)[C@H](O[C@@H]2O[C@H](CO)[C@H](O)[C@H](O)[C@H]2O)[C@H]1NC(C)=O

The same reaction in each source database:
- VMH S23T2g: Core 2 + CMP-N-acetyl-beta-neuraminate(2-) => h + CMP + keratan sulfate II biosynthesis, precursor 1
